Left side:
- (3R)-hydroxy-(18Z,21Z,24Z,27Z,30Z,33Z)-hexatriacontahexaenoyl-CoA [(3R,18Z,21Z,24Z,27Z,30Z,33Z)-3-hydroxyhexatriacontahexaenoyl-CoA(4−)]: CHEBI:76513; formula C57H90N7O18P3S, charge -4; SMILES CC/C=C\C/C=C\C/C=C\C/C=C\C/C=C\C/C=C\CCCCCCCCCCCCCC[C@@H](O)CC(=O)SCCNC(=O)CCNC(=O)[C@H](O)C(C)(C)COP(=O)([O-])OP(=O)([O-])OC[C@H]1O[C@@H](n2cnc3c(N)ncnc32)[C@H](O)[C@@H]1OP(=O)([O-])[O-]
Right side:
- (2E,18Z,21Z,24Z,27Z,30Z,33Z)-hexatriacontaheptaenoyl-CoA [(2E,18Z,21Z,24Z,27Z,30Z,33Z)-hexatriacontaheptaenoyl-CoA(4−)]: CHEBI:76514; formula C57H88N7O17P3S, charge -4; SMILES CC/C=C\C/C=C\C/C=C\C/C=C\C/C=C\C/C=C\CCCCCCCCCCCCCC/C=C/C(=O)SCCNC(=O)CCNC(=O)[C@H](O)C(C)(C)COP(=O)([O-])OP(=O)([O-])OC[C@H]1O[C@@H](n2cnc3c(N)ncnc32)[C@H](O)[C@@H]1OP(=O)([O-])[O-]
- H2O [water]: CHEBI:15377; formula H2O, charge 0; SMILES O
Reaction SMILES (left to right): CC/C=C\C/C=C\C/C=C\C/C=C\C/C=C\C/C=C\CCCCCCCCCCCCCC[C@@H](O)CC(=O)SCCNC(=O)CCNC(=O)[C@H](O)C(C)(C)COP(=O)([O-])OP(=O)([O-])OC[C@H]1O[C@@H](N2C=NC3=C2N=CN=C3N)[C@H](O)[C@@H]1OP(=O)([O-])[O-]>>CC/C=C\C/C=C\C/C=C\C/C=C\C/C=C\C/C=C\CCCCCCCCCCCCCC/C=C/C(=O)SCCNC(=O)CCNC(=O)[C@H](O)C(C)(C)COP(=O)([O-])OP(=O)([O-])OC[C@H]1O[C@@H](N2C=NC3=C2N=CN=C3N)[C@H](O)[C@@H]1OP(=O)([O-])[O-].[H]O[H]
Status: approved, chemically balanced.

Literature: PMID:18554506

These participants make up RHEA:39639: (3R)-hydroxy-(18Z,21Z,24Z,27Z,30Z,33Z)-hexatriacontahexaenoyl-CoA = (2E,18Z,21Z,24Z,27Z,30Z,33Z)-hexatriacontaheptaenoyl-CoA + H2O
Gene Ontology function: GO:0080023 (2E)-enoyl-CoA hydratase activity
Specific form of: a (3R)-3-hydroxyacyl-CoA = a (2E)-enoyl-CoA + H2O (RHEA:26526)
